CanProVar 2.0: an Updated Database of Human Cancer Proteome Variation
CanProVar 2.0: an Updated Database of Human Cancer Proteome Variation. Menghuan Zhang, et al. J Proteome Res. ;16(2):421-432. PMC5515284, F7

By entering a KEGG pathway ID, e.g. has00010, or selecting a name from the menu of pathways implemented in CanProVar 2.0, the user can see the crPROs and crDEPs as highlighted in different colors on the graph of the given pathway. For instance, in the p53 signaling pathway, most of members have crVARs and half of these crPROs also showed differential expression between cancer and normal samples.

Text mining of the figure suggests these Homo sapiens genes: CDK2, ATM, ATR, FAS, BAD, MYC, CASP3, MDM2, PERP, TSC2, PTEN, COP1
Text mining of the figure suggests these Mus musculus genes: Cdk2, Atm, Atr, Fas, Bad, Myc, Casp3, Mdm2, Perp, Tsc2, Pten, Cop1
